Insights into high-risk multiple myeloma from an analysis of the role of PHF19 in cancer
Insights into high-risk multiple myeloma from an analysis of the role of PHF19 in cancer. Hussein Ghamlouch, et al. J Exp Clin Cancer Res. 2021;40:380. PMC8638425, F4

Schema showing suggested mechanism of action of PHF19 overexpression in MM cell lines. Ren Z et al. showed that PHF19 promotes PRC2 activity and represses cell cycle inhibitor genes. Yu T et al. showed that PHF19 impedes PRC2 activity by promoting the phosphorylation of EZH2 via AKT pathway leading to EZH2 inactivation leading to an increase in expression of genes that play an important role in MM. Schinke C et al. showed that PHF19 repressed the expression of tumor suppressor protein (TSP) and upregulated the expression of pro-survival and proliferation genes

Candidate Homo sapiens genes, from OCR of the figure and alias matching: REN, PHF19, SUZ12, EZH1, EZH2, EED, CDKN1C, CDKN1A, HIF1A, MCL1, LHPP, LZTFL1, MVP, BCL2, MYC, EGR1
Candidate Mus musculus genes, from OCR of the figure and alias matching: Phf19, Suz12, Ezh1, Ezh2, Eed, Cdkn1c, Cdkn1a, Hif1a, Mcl1, Lhpp, Lztfl1, Mvp, Bcl2, Myc, Egr1
